A biochemical reaction

Equation
(2S)-3-(4-Hydroxyphenyl)-2-isocyanopropanoate + 2-Oxoglutarate + Oxygen <=> 4-[(E)-2-Isocyanoethenyl]phenol + Succinate + 2 CO2 + H2O

Compounds
  H2O (C00001, H2O)
  Oxygen (C00007, O2)
  CO2 (C00011, CO2)
  2-Oxoglutarate (C00026, C5H6O5)
  Succinate (C00042, C4H6O4)
  (2S)-3-(4-Hydroxyphenyl)-2-isocyanopropanoate (C21889, C10H9NO3)
  4-[(E)-2-Isocyanoethenyl]phenol (C21890, C9H7NO)

This reaction is (2S)-3-(4-hydroxyphenyl)-2-isocyanopropanoate,2-oxoglutarate:oxygen oxidoreductase (decarboxylating).
KEGG reaction R12076

Enzymes
  L-tyrosine isonitrile desaturase/decarboxylase (EC 1.14.20.10)

Orthologs
  L-tyrosine isonitrile desaturase/decarboxylase (pvcB, K22874)

Cross-references
  RHEA: 56695
